SLC22A24 (solute carrier family 22, member 24)
Signalling relations curated in SPIKE. Organism: Homo sapiens.

Interacts with: EWSR1 (Y2H) [PMID 16189514]